Secondary metabolite biosynthesis in Penicillium oxalicum (part 2 of 2)

Class: Secondary metabolite biosynthesis

Member: Hydroxylase/desaturase poxK, gene poxK, UniProt A0A1W5T3K7, EC 1.-.-.-
  Function: Hydroxylase/desaturase; part of the gene cluster that mediates the biosynthesis of oxaleimides, cytotoxic compounds containing an unusual disubstituted succinimide moiety (PubMed:28365998). The first step of the pathway is provided by the HR-PKS poxF that serves in a new mode of collaborative biosynthesis with the PKS-NRPS poxE, by providing the olefin containing amino acid substrate via the synthesis of an ACP-bound dec-4-enoate (PubMed:28365998). The cytochrome P450 monooxygenase poxM-catalyzed oxidation at the alpha-position creates the enzyme-bound 2-hydroxydec-4-enoyl-ACP thioester, which may be prone to spontaneous hydrolysis to yield 2-hydroxydec-4-enoic acid due to increased electrophilicity of the carbonyl (PubMed:28365998). 2-hydroxydec-4-enoic acid can then be further oxidized by poxM to yield the alpha-ketoacid 2-oxodec-4-enoicacid, which is reductively aminated by the aminotransferase poxL to yield (S,E)-2-aminodec-4-enoic acid (PubMed:28365998). The Hybrid PKS-NRPS synthetase poxE then performs condensation between the octaketide product of its PKS modules and the amino group of (S,E)-2-aminodec-4-enoic acid which is activated and incorporated by the adenylation domain (PubMed:28365998). The resulting aminoacyl product can be cyclized by the Diels-Alderase PoxQ and reductively released by the reductive (R) domain of poxE to yield an aldehyde intermediate (Probable) (PubMed:28365998). The released aldehyde is then substrate for a Knoevenagel condensation by the hydrolyase poxO followed by an oxidation at the 5-position of the pyrrolidone ring (PubMed:28365998). The presence of the olefin from the amino acid building block allows for migration of the substituted allyl group to occur (PubMed:28365998). This allylic transposition reaction takes place in a conjugate addition, semipinacol-like fashion to yield a succinimide intermediate (PubMed:28365998). Iterative two-electron oxidations of the C7 methyl of the succinimide intermediate to the carboxylic acid can be catalyzed by one of two remaining cytochrome P450 monooxygenasess poxC or poxD to yield oxaleimide A (PubMed:28365998). Subsequent oxidation yields the maleimide scaffold oxaleimide I (PubMed:28365998). Both oxaleimide A and oxaleimide I can undergo oxidative modifications in the decalin ring to yield the series of products oxaleimides B to H (PubMed:28365998).
  Evidence for the pathway: curator inference (PMID:28365998)
Member: Aminotransferase poxL, gene poxL, UniProt A0A1W5T1Y5, EC 2.6.1.-
  Cofactors: pyridoxal 5'-phosphate
  Function: Aminotransferase; part of the gene cluster that mediates the biosynthesis of oxaleimides, cytotoxic compounds containing an unusual disubstituted succinimide moiety (PubMed:28365998). The first step of the pathway is provided by the HR-PKS poxF that serves in a new mode of collaborative biosynthesis with the PKS-NRPS poxE, by providing the olefin containing amino acid substrate via the synthesis of an ACP-bound dec-4-enoate (PubMed:28365998). The cytochrome P450 monooxygenase poxM-catalyzed oxidation at the alpha-position creates the enzyme-bound 2-hydroxydec-4-enoyl-ACP thioester, which may be prone to spontaneous hydrolysis to yield 2-hydroxydec-4-enoic acid due to increased electrophilicity of the carbonyl (PubMed:28365998). 2-hydroxydec-4-enoic acid can then be further oxidized by poxM to yield the alpha-ketoacid 2-oxodec-4-enoicacid, which is reductively aminated by the aminotransferase poxL to yield (S,E)-2-aminodec-4-enoic acid (PubMed:28365998). The Hybrid PKS-NRPS synthetase poxE then performs condensation between the octaketide product of its PKS modules and the amino group of (S,E)-2-aminodec-4-enoic acid which is activated and incorporated by the adenylation domain (PubMed:28365998). The resulting aminoacyl product can be cyclized by the Diels-Alderase PoxQ and reductively released by the reductive (R) domain of poxE to yield an aldehyde intermediate (Probable) (PubMed:28365998). The released aldehyde is then substrate for a Knoevenagel condensation by the hydrolyase poxO followed by an oxidation at the 5-position of the pyrrolidone ring (PubMed:28365998). The presence of the olefin from the amino acid building block allows for migration of the substituted allyl group to occur (PubMed:28365998). This allylic transposition reaction takes place in a conjugate addition, semipinacol-like fashion to yield a succinimide intermediate (PubMed:28365998). Iterative two-electron oxidations of the C7 methyl of the succinimide intermediate to the carboxylic acid can be catalyzed by one of two remaining cytochrome P450 monooxygenasess poxC or poxD to yield oxaleimide A (PubMed:28365998). Subsequent oxidation yields the maleimide scaffold oxaleimide I (PubMed:28365998). Both oxaleimide A and oxaleimide I can undergo oxidative modifications in the decalin ring to yield the series of products oxaleimides B to H (PubMed:28365998).
  Evidence for the pathway: experimental (PMID:28365998)
Member: Cytochrome P450 monooxygenase poxM, gene poxM, UniProt A0A1W5T1Y6, EC 1.-.-.-
  Cofactors: heme
  Location: Membrane; Single-pass membrane protein
  Function: Cytochrome P450 monooxygenase; part of the gene cluster that mediates the biosynthesis of oxaleimides, cytotoxic compounds containing an unusual disubstituted succinimide moiety (PubMed:28365998). The first step of the pathway is provided by the HR-PKS poxF that serves in a new mode of collaborative biosynthesis with the PKS-NRPS poxE, by providing the olefin containing amino acid substrate via the synthesis of an ACP-bound dec-4-enoate (PubMed:28365998). The cytochrome P450 monooxygenase poxM-catalyzed oxidation at the alpha-position creates the enzyme-bound 2-hydroxydec-4-enoyl-ACP thioester, which may be prone to spontaneous hydrolysis to yield 2-hydroxydec-4-enoic acid due to increased electrophilicity of the carbonyl (PubMed:28365998). 2-hydroxydec-4-enoic acid can then be further oxidized by poxM to yield the alpha-ketoacid 2-oxodec-4-enoicacid, which is reductively aminated by the aminotransferase poxL to yield (S,E)-2-aminodec-4-enoic acid (PubMed:28365998). The Hybrid PKS-NRPS synthetase poxE then performs condensation between the octaketide product of its PKS modules and the amino group of (S,E)-2-aminodec-4-enoic acid which is activated and incorporated by the adenylation domain (PubMed:28365998). The resulting aminoacyl product can be cyclized by the Diels-Alderase PoxQ and reductively released by the reductive (R) domain of poxE to yield an aldehyde intermediate (Probable) (PubMed:28365998). The released aldehyde is then substrate for a Knoevenagel condensation by the hydrolyase poxO followed by an oxidation at the 5-position of the pyrrolidone ring (PubMed:28365998). The presence of the olefin from the amino acid building block allows for migration of the substituted allyl group to occur (PubMed:28365998). This allylic transposition reaction takes place in a conjugate addition, semipinacol-like fashion to yield a succinimide intermediate (PubMed:28365998). Iterative two-electron oxidations of the C7 methyl of the succinimide intermediate to the carboxylic acid can be catalyzed by one of two remaining cytochrome P450 monooxygenasess poxC or poxD to yield oxaleimide A (PubMed:28365998). Subsequent oxidation yields the maleimide scaffold oxaleimide I (PubMed:28365998). Both oxaleimide A and oxaleimide I can undergo oxidative modifications in the decalin ring to yield the series of products oxaleimides B to H (PubMed:28365998).
  Evidence for the pathway: experimental (PMID:28365998)
Member: Oxaleimides biosynthesis cluster protein N, gene poxN, UniProt A0A1W5T1Y3
  Location: Membrane; Multi-pass membrane protein
  Function: Part of the gene cluster that mediates the biosynthesis of oxaleimides, cytotoxic compounds containing an unusual disubstituted succinimide moiety (PubMed:28365998). The first step of the pathway is provided by the HR-PKS poxF that serves in a new mode of collaborative biosynthesis with the PKS-NRPS poxE, by providing the olefin containing amino acid substrate via the synthesis of an ACP-bound dec-4-enoate (PubMed:28365998). The cytochrome P450 monooxygenase poxM-catalyzed oxidation at the alpha-position creates the enzyme-bound 2-hydroxydec-4-enoyl-ACP thioester, which may be prone to spontaneous hydrolysis to yield 2-hydroxydec-4-enoic acid due to increased electrophilicity of the carbonyl (PubMed:28365998). 2-hydroxydec-4-enoic acid can then be further oxidized by poxM to yield the alpha-ketoacid 2-oxodec-4-enoicacid, which is reductively aminated by the aminotransferase poxL to yield (S,E)-2-aminodec-4-enoic acid (PubMed:28365998). The Hybrid PKS-NRPS synthetase poxE then performs condensation between the octaketide product of its PKS modules and the amino group of (S,E)-2-aminodec-4-enoic acid which is activated and incorporated by the adenylation domain (PubMed:28365998). The resulting aminoacyl product can be cyclized by the Diels-Alderase PoxQ and reductively released by the reductive (R) domain of poxE to yield an aldehyde intermediate (Probable) (PubMed:28365998). The released aldehyde is then substrate for a Knoevenagel condensation by the hydrolyase poxO followed by an oxidation at the 5-position of the pyrrolidone ring (PubMed:28365998). The presence of the olefin from the amino acid building block allows for migration of the substituted allyl group to occur (PubMed:28365998). This allylic transposition reaction takes place in a conjugate addition, semipinacol-like fashion to yield a succinimide intermediate (PubMed:28365998). Iterative two-electron oxidations of the C7 methyl of the succinimide intermediate to the carboxylic acid can be catalyzed by one of two remaining cytochrome P450 monooxygenasess poxC or poxD to yield oxaleimide A (PubMed:28365998). Subsequent oxidation yields the maleimide scaffold oxaleimide I (PubMed:28365998). Both oxaleimide A and oxaleimide I can undergo oxidative modifications in the decalin ring to yield the series of products oxaleimides B to H (PubMed:28365998).
  Evidence for the pathway: curator inference (PMID:28365998)
Member: Hydrolyase poxO, gene poxO, UniProt A0A1W5T1Y7, EC 3.7.1.-
  Function: Hydrolyase; part of the gene cluster that mediates the biosynthesis of oxaleimides, cytotoxic compounds containing an unusual disubstituted succinimide moiety (PubMed:28365998). The first step of the pathway is provided by the HR-PKS poxF that serves in a new mode of collaborative biosynthesis with the PKS-NRPS poxE, by providing the olefin containing amino acid substrate via the synthesis of an ACP-bound dec-4-enoate (PubMed:28365998). The cytochrome P450 monooxygenase poxM-catalyzed oxidation at the alpha-position creates the enzyme-bound 2-hydroxydec-4-enoyl-ACP thioester, which may be prone to spontaneous hydrolysis to yield 2-hydroxydec-4-enoic acid due to increased electrophilicity of the carbonyl (PubMed:28365998). 2-hydroxydec-4-enoic acid can then be further oxidized by poxM to yield the alpha-ketoacid 2-oxodec-4-enoicacid, which is reductively aminated by the aminotransferase poxL to yield (S,E)-2-aminodec-4-enoic acid (PubMed:28365998). The Hybrid PKS-NRPS synthetase poxE then performs condensation between the octaketide product of its PKS modules and the amino group of (S,E)-2-aminodec-4-enoic acid which is activated and incorporated by the adenylation domain (PubMed:28365998). The resulting aminoacyl product can be cyclized by the Diels-Alderase PoxQ and reductively released by the reductive (R) domain of poxE to yield an aldehyde intermediate (Probable) (PubMed:28365998). The released aldehyde is then substrate for a Knoevenagel condensation by the hydrolyase poxO followed by an oxidation at the 5-position of the pyrrolidone ring (PubMed:28365998). The presence of the olefin from the amino acid building block allows for migration of the substituted allyl group to occur (PubMed:28365998). This allylic transposition reaction takes place in a conjugate addition, semipinacol-like fashion to yield a succinimide intermediate (PubMed:28365998). Iterative two-electron oxidations of the C7 methyl of the succinimide intermediate to the carboxylic acid can be catalyzed by one of two remaining cytochrome P450 monooxygenasess poxC or poxD to yield oxaleimide A (PubMed:28365998). Subsequent oxidation yields the maleimide scaffold oxaleimide I (PubMed:28365998). Both oxaleimide A and oxaleimide I can undergo oxidative modifications in the decalin ring to yield the series of products oxaleimides B to H (PubMed:28365998).
  Evidence for the pathway: experimental (PMID:28365998)
Member: Trans-enoyl reductase poxP, gene poxP, UniProt A0A1W5T1Y4, EC 1.-.-.-
  Function: Trans-enoyl reductase; part of the gene cluster that mediates the biosynthesis of oxaleimides, cytotoxic compounds containing an unusual disubstituted succinimide moiety (PubMed:28365998). The first step of the pathway is provided by the HR-PKS poxF that serves in a new mode of collaborative biosynthesis with the PKS-NRPS poxE, by providing the olefin containing amino acid substrate via the synthesis of an ACP-bound dec-4-enoate (PubMed:28365998). The cytochrome P450 monooxygenase poxM-catalyzed oxidation at the alpha-position creates the enzyme-bound 2-hydroxydec-4-enoyl-ACP thioester, which may be prone to spontaneous hydrolysis to yield 2-hydroxydec-4-enoic acid due to increased electrophilicity of the carbonyl (PubMed:28365998). 2-hydroxydec-4-enoic acid can then be further oxidized by poxM to yield the alpha-ketoacid 2-oxodec-4-enoicacid, which is reductively aminated by the aminotransferase poxL to yield (S,E)-2-aminodec-4-enoic acid (PubMed:28365998). The Hybrid PKS-NRPS synthetase poxE then performs condensation between the octaketide product of its PKS modules and the amino group of (S,E)-2-aminodec-4-enoic acid which is activated and incorporated by the adenylation domain (PubMed:28365998). The resulting aminoacyl product can be cyclized by the Diels-Alderase PoxQ and reductively released by the reductive (R) domain of poxE to yield an aldehyde intermediate (Probable) (PubMed:28365998). The released aldehyde is then substrate for a Knoevenagel condensation by the hydrolyase poxO followed by an oxidation at the 5-position of the pyrrolidone ring (PubMed:28365998). The presence of the olefin from the amino acid building block allows for migration of the substituted allyl group to occur (PubMed:28365998). This allylic transposition reaction takes place in a conjugate addition, semipinacol-like fashion to yield a succinimide intermediate (PubMed:28365998). Iterative two-electron oxidations of the C7 methyl of the succinimide intermediate to the carboxylic acid can be catalyzed by one of two remaining cytochrome P450 monooxygenasess poxC or poxD to yield oxaleimide A (PubMed:28365998). Subsequent oxidation yields the maleimide scaffold oxaleimide I (PubMed:28365998). Both oxaleimide A and oxaleimide I can undergo oxidative modifications in the decalin ring to yield the series of products oxaleimides B to H (PubMed:28365998).
  Evidence for the pathway: curator inference (PMID:28365998)
Member: Diels-Alderase poxQ, gene poxQ, UniProt A0A1W5T317, EC 5.5.1.-
  Function: Diels-Alderase; part of the gene cluster that mediates the biosynthesis of oxaleimides, cytotoxic compounds containing an unusual disubstituted succinimide moiety (PubMed:28365998). The first step of the pathway is provided by the HR-PKS poxF that serves in a new mode of collaborative biosynthesis with the PKS-NRPS poxE, by providing the olefin containing amino acid substrate via the synthesis of an ACP-bound dec-4-enoate (PubMed:28365998). The cytochrome P450 monooxygenase poxM-catalyzed oxidation at the alpha-position creates the enzyme-bound 2-hydroxydec-4-enoyl-ACP thioester, which may be prone to spontaneous hydrolysis to yield 2-hydroxydec-4-enoic acid due to increased electrophilicity of the carbonyl (PubMed:28365998). 2-hydroxydec-4-enoic acid can then be further oxidized by poxM to yield the alpha-ketoacid 2-oxodec-4-enoicacid, which is reductively aminated by the aminotransferase poxL to yield (S,E)-2-aminodec-4-enoic acid (PubMed:28365998). The Hybrid PKS-NRPS synthetase poxE then performs condensation between the octaketide product of its PKS modules and the amino group of (S,E)-2-aminodec-4-enoic acid which is activated and incorporated by the adenylation domain (PubMed:28365998). The resulting aminoacyl product can be cyclized by the Diels-Alderase PoxQ and reductively released by the reductive (R) domain of poxE to yield an aldehyde intermediate (Probable) (PubMed:28365998). The released aldehyde is then substrate for a Knoevenagel condensation by the hydrolyase poxO followed by an oxidation at the 5-position of the pyrrolidone ring (PubMed:28365998). The presence of the olefin from the amino acid building block allows for migration of the substituted allyl group to occur (PubMed:28365998). This allylic transposition reaction takes place in a conjugate addition, semipinacol-like fashion to yield a succinimide intermediate (PubMed:28365998). Iterative two-electron oxidations of the C7 methyl of the succinimide intermediate to the carboxylic acid can be catalyzed by one of two remaining cytochrome P450 monooxygenasess poxC or poxD to yield oxaleimide A (PubMed:28365998). Subsequent oxidation yields the maleimide scaffold oxaleimide I (PubMed:28365998). Both oxaleimide A and oxaleimide I can undergo oxidative modifications in the decalin ring to yield the series of products oxaleimides B to H (PubMed:28365998).
  Evidence for the pathway: curator inference (PMID:28365998)
